Organism: Pelotomaculum thermopropionicum (strain DSM 13744 / JCM 10971 / SI)

Sub-pathway: L-glutamate 5-semialdehyde from L-glutamate
Step 2 of 2: Gamma-glutamyl phosphate reductase, gene proA (PTH_2594), UniProt A5CZ28, EC 1.2.1.41
  L-glutamate 5-semialdehyde + phosphate + NADP(+) = L-glutamyl 5-phosphate + NADPH + H(+) [RHEA:19541]
  Location: Cytoplasm
  Function: Catalyzes the NADPH-dependent reduction of L-glutamate 5-phosphate into L-glutamate 5-semialdehyde and phosphate. The product spontaneously undergoes cyclization to form 1-pyrroline-5-carboxylate.
  Evidence for the pathway: by sequence model

Pathway: L-proline biosynthesis (amino-acid biosynthesis) in Pelotomaculum thermopropionicum (strain DSM 13744 / JCM 10971 / SI).
